KEGG pathway map of differential metabolites in glycerophosphate pathway
Class IIa histone deacetylase (HDAC) inhibitor TMP269 suppresses lumpy skin disease virus replication by regulating host lysophosphatidic acid metabolism. Pengyuan Cheng, et al. J Virol. 2025 Feb;99(2). PMC11852836, F6

KEGG pathway map of differential metabolites in glycerophosphate pathway. (A) KEGG pathway map of differential metabolites in glycerophosphate pathway between the DMSO and MOCK groups. (B) KEGG pathway map of differential metabolites in glycerophosphate pathway between the TMP269 and DMSO groups. Red indicates significantly upregulated metabolites in the experimental group, blue represents metabolites detected but not significantly changed, green indicates significantly downregulated metabolites in the experimental group, and orange indicates both upregulated and downregulated metabolites

Automatic matches of the figure's words to Homo sapiens gene names (unchecked): EPHB6, DNLZ, LPCAT3, LPCAT1, MBOAT2, ECEL1, KIF23, CUX1, NPPA, MBOAT7, CA1, EIF6, NPDC1, CUX2, CPP
